Reaction: isomaltose (MNXM1107787) = Dextran (MNXM733421)
Not balanced or not checked.
Compounds:
- isomaltose (MNXM1107787; chebi:28189), C12H22O11, charge 0, SMILES OC[C@H]1O[C@H](OC[C@H]2OC(O)[C@H](O)[C@@H](O)[C@@H]2O)[C@H](O)[C@@H](O)[C@@H]1O
- Dextran (MNXM733421; keggC:C00372), C12H20O10*2, charge 0, SMILES [*]OC[C@H]1O[C@H](OC[C@H]2OC([*])[C@H](O)[C@@H](O)[C@@H]2O)[C@H](O)[C@@H](O)[C@@H]1O

The same reaction in each source database:
- KEGG: Dextran <=> Isomaltose

Names: dextranase
EC numbers: 3.2.1.11 (dextranase)
Source identifiers: KEGG R11309
MetaNetX MNXR114607
